# fibronectin-binding protein A
KEGG ortholog K13732
Symbol: fnbA

Pathways:
- Bacterial invasion of epithelial cells (map05100)

References:
- Hauck CR and Ohlsen K. Sticky connections: extracellular matrix protein recognition and integrin-mediated cellular invasion by Staphylococcus aureus. Curr Opin Microbiol 9:5-11 (2006) doi:10.1016/j.mib.2005.12.002
- Roche FM et al. The N-terminal A domain of fibronectin-binding proteins A and B promotes adhesion of Staphylococcus aureus to elastin. J Biol Chem 279:38433-40 (2004) doi:10.1074/jbc.M402122200
